MNXR172415: reaction in the MetaNetX namespace

Reaction: RhebGTP (MNXM1099892) = Rheb (MNXM1099894) + GTP (MNXM1103553)
Not balanced or not checked.
Compounds:
- RhebGTP (MNXM1099892; sabiorkM:30431)
- Rheb (MNXM1099894; sabiorkM:30433)
- GTP (MNXM1103553; chebi:37565), C10H12N5O14P3, charge -4, SMILES NC1=NC2=C(N=CN2[C@@H]2O[C@H](COP(=O)([O-])OP(=O)([O-])OP(=O)([O-])[O-])[C@@H](O)[C@H]2O)C(=O)N1

The same reaction in each source database:
- SABIO-RK 14569: GTP + Rheb = RhebGTP
